# SPAG1
Organism: Homo sapiens

Complexes listed under this subunit:
DNAAF2-HEATR2-SPAG1 complex: SPAG1, DNAAF5, DNAAF2 [CORUM; PMID 29358401]